Homoserine
Homo sapiens, Comparative Toxicogenomics Database, MeSH D006714

Effects on cell and tissue processes:
- [Hydrogen Peroxide affects amino acid biosynthetic process] which results in increased abundance of Homoserine, in Myocytes, Cardiac, Cell Line, Transformed (PMID 35227738)
- [[Polystyrenes results in increased abundance of Microplastics] which affects metabolic process] which results in decreased abundance of Homoserine, in Liver, Epithelial Cells, Cell Line, Transformed (PMID 38065500)
